PTAR1 (Homo sapiens): relations recorded in Comparative Toxicogenomics Database
Gene-to-gene relations here were derived automatically, often by joining two papers through a shared chemical. They need not mean that one gene acts on the other.

PTAR1 has its expression controlled by NOG [PMID 27188386].
PTAR1 is affected by all-trans-retinoic acid [PMID 23724009]; aristolochic acid A [PMID 33212167]; dorsomorphin [PMID 27188386]; doxorubicin [PMID 29803840]; geldanamycin [PMID 26705709]; methyl methanesulfonate [PMID 23649840]; phenylmercury acetate [PMID 26272509, 27188386]; sunitinib [PMID 31533062]; temozolomide [PMID 31758290]; torcetrapib [PMID 23228038]; trichostatin A [PMID 26272509, 27188386]; urethane [PMID 28818685]; valproic acid [PMID 23179753, 27188386, 29154799, 29427782].